# schlafen family member 12
KEGG ortholog K24457
Symbol: SLFN12, SLFN12L

Functional classification
  KEGG Orthology (KO) > Brite Hierarchies > Protein families: genetic information processing > Chromosome and associated proteins
  Chromosome and associated proteins > Eukaryotic type > Heterochromatin formation proteins > Other heterochromatin formation proteins

Genes in model organisms
  Homo sapiens (human): SLFN12L, SLFN12
  Mus musculus (house mouse): Slfn1, Slfn2, Slfn3, Slfn4
  Rattus norvegicus (rat): Slfn4, Slfn2, Slfn3, Slfn1

References
  Chen J and Kuhn LA. Deciphering the three-domain architecture in schlafens and the structures and roles of human schlafen12 and serpinB12 in transcriptional regulation. J Mol Graph Model 90:59-76 (2019) doi:10.1016/j.jmgm.2019.04.003
